Engineering strategy for enhancing light-driven production of d-lactate in S
Enhancing the light-driven production of d-lactate by engineering cyanobacterium using a combinational strategy. Chao Li, et al. Sci Rep. 2015;5:9777. PMC4419521, F1

Engineering strategy for enhancing light-driven production of d-lactate in S. elongates PCC7942. A combinational strategy is taken into account: (i) the engineered S. elongates PCC7942 contains ldhDs for the conversion of pyruvate to d-lactate (the traditional lactate synthesis pathway is in blue; alternative route with recycling of NADPH is in red); (ii) a lactate transporter encoded lldP transports d-lactate extracellularly; and (iii) bubbling CO2-enriched air into the culture medium. ldhDs, represents ldhD, ldhDc, ldhDnARSdR and ldhDARSdR.

Text mining of the figure suggests these Homo sapiens genes: TNFSF14, AIR, AIRN, DECR1, LDHD
